Maturity onset diabetes of the young (SBML model, repository biomodels-net/path2models)

Organism: Homo sapiens
Annotated as: KEGG hsa04950

Model of “Maturity onset diabetes of the young” in “Homo sapiens (human)”
About 2-5% of type II diabetic patients suffer from a monogenic disease with autosomal dominant inheritance. This monogenic form of type II diabetes is called maturity onset diabetes of the young (MODY). We now know that MODY is caused by heterozygous mutations in at least five genes encoding transcription factors: HNF4alpha (MODY1), HNF1alpha (MODY3), PDX1 (MODY4), HNF1beta (MODY5) and NEUROD1 (MODY6). MODY2, which is so far the only subtype not related to a transcription factor, is caused by mutations in the glucokinase gene. Mutations of MODY transcription factor genes lead to abnormal expression of genes involved in pancreatic islet development and metabolism.
Original Entry
KGML comment: “Creation date: Jul 2, 2009 13:17:11 +0900 (JST)”
KGML version was: 0.71

Compartments: Maturity onset diabetes of the young (size 1)

Species
- HNF1B: symbol qual_HNF1B; KEGG hsa:6928; GeneID 6928; OMIM:189907; Ensembl ENSG00000108753; UniProt P35680 HNF1B; UniProt Q6FHW6; UniProt E0YMJ6; hgnc HGNC:11630. Original Kegg Entry Description for “HNF1B, FJHN, HNF1beta, HNF2, HPC11, LF-B3, LFB3, MODY5, TCF2, VHNF1”: HNF1 homeobox B
- HES1: symbol qual_HES1; KEGG hsa:3280; GeneID 3280; OMIM:139605; Ensembl ENSG00000114315; UniProt Q14469 HES1; hgnc HGNC:5192. Original Kegg Entry Description for “HES1, FLJ20408, HES-1, HHL, HRY, bHLHb39”: hairy and enhancer of split 1, (Drosophila)
- BHLHA15: symbol qual_BHLHA15; KEGG hsa:168620; GeneID 168620; OMIM:608606; Ensembl ENSG00000180535; UniProt Q7RTS1 BHLHA15; hgnc HGNC:22265. Original Kegg Entry Description for “BHLHA15, BHLHB8, MIST1”: basic helix-loop-helix family, member a15
- ONECUT1: symbol qual_ONECUT1; KEGG hsa:3175; GeneID 3175; OMIM:604164; Ensembl ENSG00000169856; UniProt Q9UBC0 ONECUT1; hgnc HGNC:8138. Original Kegg Entry Description for “ONECUT1, HNF-6, HNF6, HNF6A”: one cut homeobox 1
- GCK: symbol qual_GCK; KEGG hsa:2645; GeneID 2645; OMIM:138079; Ensembl ENSG00000106633; UniProt P35557 GCK; UniProt Q53Y25; hgnc HGNC:4195; EC 2.7.1.2. Original Kegg Entry Description for “GCK, FGQTL3, GK, GLK, HHF3, HK4, HKIV, HXKP, LGLK, MODY2”: glucokinase (hexokinase 4)
- PDX1: symbol qual_PDX1; KEGG hsa:3651; GeneID 3651; OMIM:600733; Ensembl ENSG00000139515; UniProt P52945 PDX1; hgnc HGNC:6107. Original Kegg Entry Description for “PDX1, GSF, IDX-1, IPF1, IUF1, MODY4, PDX-1, STF-1”: pancreatic and duodenal homeobox 1
- FOXA3: symbol qual_FOXA3; KEGG hsa:3171; GeneID 3171; OMIM:602295; Ensembl ENSG00000170608; UniProt P55318 FOXA3; hgnc HGNC:5023. Original Kegg Entry Description for “FOXA3, FKHH3, HNF3G, MGC10179, TCF3G”: forkhead box A3
- NEUROD1: symbol qual_NEUROD1; KEGG hsa:4760; GeneID 4760; OMIM:601724; Ensembl ENSG00000162992; UniProt Q13562 NEUROD1; UniProt F1T0E1 NEUROD1; hgnc HGNC:7762. Original Kegg Entry Description for “NEUROD1, BETA2, BHF-1, MODY6, NEUROD, bHLHa3”: neurogenic differentiation 1
- MAFA: symbol qual_MAFA; KEGG hsa:389692; GeneID 389692; OMIM:610303; Ensembl ENSG00000182759; UniProt Q8NHW3 MAFA; hgnc HGNC:23145. Original Kegg Entry Description for “MAFA, RIPE3b1, hMafA”: v-maf musculoaponeurotic fibrosarcoma oncogene homolog A (avian)
- HNF4G: symbol qual_HNF4G; KEGG hsa:3174; GeneID 3174; OMIM:605966; Ensembl ENSG00000164749; UniProt Q14541 HNF4G; UniProt F1D8Q4; hgnc HGNC:5026. Original Kegg Entry Description for “HNF4G, NR2A2, NR2A3”: hepatocyte nuclear factor 4, gamma
- NKX2-2: symbol qual_NKX22; KEGG hsa:4821; GeneID 4821; OMIM:604612; Ensembl ENSG00000125820; UniProt O95096 NKX2-2; hgnc HGNC:7835. Original Kegg Entry Description for “NKX2-2, NKX2.2, NKX2B”: NK2 homeobox 2
- INS: symbol qual_INS; KEGG hsa:3630; GeneID 3630; OMIM:176730; Ensembl ENSG00000254647; UniProt P01308 INS; hgnc HGNC:6081. Original Kegg Entry Description for “INS, IDDM2, ILPR, IRDN, MODY10”: insulin
- HNF1A: symbol qual_HNF1A; KEGG hsa:6927; GeneID 6927; OMIM:142410; Ensembl ENSG00000135100; UniProt P20823 HNF1A; hgnc HGNC:11621. Original Kegg Entry Description for “HNF1A, HNF-1A, HNF1, IDDM20, LFB1, MODY3, TCF-1, TCF1”: HNF1 homeobox A
- IAPP: symbol qual_IAPP; KEGG hsa:3375; GeneID 3375; OMIM:147940; Ensembl ENSG00000121351; UniProt P10997 IAPP; hgnc HGNC:5329. Original Kegg Entry Description for “IAPP, DAP, IAP”: islet amyloid polypeptide
- PAX4: symbol qual_PAX4; KEGG hsa:5078; GeneID 5078; OMIM:167413; Ensembl ENSG00000106331; UniProt O43316 PAX4; hgnc HGNC:8618. Original Kegg Entry Description for “PAX4, KPD, MGC129960, MODY9”: paired box 4
- PAX6: symbol qual_PAX6; KEGG hsa:5080; GeneID 5080; OMIM:607108; Ensembl ENSG00000007372; UniProt P26367 PAX6; UniProt Q66SS1; UniProt F1T0F8; hgnc HGNC:8620. Original Kegg Entry Description for “PAX6, AN, AN2, D11S812E, MGC17209, MGDA, WAGR”: paired box 6
- SLC2A2: symbol qual_SLC2A2; KEGG hsa:6514; GeneID 6514; OMIM:138160; Ensembl ENSG00000163581; UniProt P11168 SLC2A2; hgnc HGNC:11006. Original Kegg Entry Description for “SLC2A2, GLUT2”: solute carrier family 2 (facilitated glucose transporter), member 2
- NKX6-1: symbol qual_NKX61; KEGG hsa:4825; GeneID 4825; OMIM:602563; Ensembl ENSG00000163623; UniProt P78426 NKX6-1; hgnc HGNC:7839. Original Kegg Entry Description for “NKX6-1, NKX6.1, NKX6A”: NK6 homeobox 1
- PKLR: symbol qual_PKLR; KEGG hsa:5313; GeneID 5313; OMIM:609712; Ensembl ENSG00000143627; UniProt P30613 PKLR; hgnc HGNC:9020; EC 2.7.1.40. Original Kegg Entry Description for “PKLR, PK1, PKL, PKR, PKRL, RPK”: pyruvate kinase, liver and RBC
- NR5A2: symbol qual_NR5A2; KEGG hsa:2494; GeneID 2494; OMIM:604453; Ensembl ENSG00000116833; UniProt O00482 NR5A2; UniProt F1D8R9; UniProt Q9UEC0; hgnc HGNC:7984. Original Kegg Entry Description for “NR5A2, B1F, B1F2, CPF, FTF, FTZ-F1, FTZ-F1beta, LRH-1, LRH1, hB1F-2”: nuclear receptor subfamily 5, group A, member 2
- NEUROG3: symbol qual_NEUROG3; KEGG hsa:50674; GeneID 50674; OMIM:604882; Ensembl ENSG00000122859; UniProt Q9Y4Z2 NEUROG3; hgnc HGNC:13806. Original Kegg Entry Description for “NEUROG3, Atoh5, Math4B, NGN-3, bHLHa7, ngn3”: neurogenin 3
- HNF4A: symbol qual_HNF4A; KEGG hsa:3172; GeneID 3172; OMIM:600281; Ensembl ENSG00000101076; UniProt P41235 HNF4A; UniProt F1D8T1; UniProt F1D8T0; UniProt F1D8S2. Original Kegg Entry Description for “HNF4A, FLJ39654, HNF4, HNF4a7, HNF4a8, HNF4a9, HNF4alpha, MODY, MODY1, NR2A1, NR2A21, TCF, TCF14”: hepatocyte nuclear factor 4, alpha
- HHEX: symbol qual_HHEX; KEGG hsa:3087; GeneID 3087; OMIM:604420; Ensembl ENSG00000152804; UniProt Q03014 HHEX; UniProt B1AQ17 HHEX; hgnc HGNC:4901. Original Kegg Entry Description for “HHEX, HEX, HMPH, HOX11L-PEN, PRH, PRHX”: hematopoietically expressed homeobox
- MNX1: symbol qual_MNX1; KEGG hsa:3110; GeneID 3110; OMIM:142994; Ensembl ENSG00000130675; UniProt P50219 MNX1; UniProt F5H401 MNX1; hgnc HGNC:4979. Original Kegg Entry Description for “MNX1, HB9, HLXB9, HOXHB9, SCRA1”: motor neuron and pancreas homeobox 1
- FOXA2: symbol qual_FOXA2; KEGG hsa:3170; GeneID 3170; OMIM:600288; Ensembl ENSG00000125798; UniProt Q9Y261 FOXA2; UniProt B0ZTD4; hgnc HGNC:5022. Original Kegg Entry Description for “FOXA2, HNF3B, MGC19807, TCF3B”: forkhead box A2
- Type II diabetes mellitus: symbol qual_Type_II_diabetes_mellitus; KEGG hsa04930. Original Kegg Entry Type II diabetes mellitus - Homo sapiens (human)
- Insulin signaling pathway: symbol qual_Insulin_signaling_pathway; KEGG hsa04910. Original Kegg Entry Insulin signaling pathway - Homo sapiens (human)

Logical rules
- PDX1: 
   inputs: ONECUT1 (activates)
- NR5A2: 
   inputs: PDX1 (activates)
- HNF1B: 
   inputs: ONECUT1 (activates)
- NEUROG3: 
   inputs: ONECUT1 (activates)
- NKX2-2: 
   inputs: NEUROG3 (activates)
- PAX6: 
   inputs: NEUROG3 (activates)
- PAX4: 
   inputs: NEUROG3 (activates)
- NEUROD1: 
   inputs: NEUROG3 (activates)
- PDX1: 
   inputs: FOXA2 (activates)
- PDX1: 
   inputs: MAFA (activates)
- PDX1: 
   inputs: PAX6 (activates)
- IAPP: 
   inputs: PAX6 (activates)
- GCK: 
   inputs: PAX6 (activates)
- INS: 
   inputs: PAX6 (activates)
- INS: 
   inputs: NKX2-2 (activates)
- GCK: 
   inputs: NKX2-2 (activates)
- IAPP: 
   inputs: NKX2-2 (activates)
- INS: 
   inputs: NEUROD1 (activates)
- GCK: 
   inputs: NEUROD1 (activates)
- IAPP: 
   inputs: NEUROD1 (activates)
- INS: 
   inputs: MAFA (activates)
- NKX6-1: 
   inputs: PDX1 (activates)
- HNF4A: 
   inputs: PDX1 (activates)
- HNF4A: 
   inputs: HNF1A (activates)
- HNF4G: 
   inputs: HNF1A (activates)
- FOXA3: 
   inputs: HNF1A (activates)
- PKLR: 
   inputs: HNF4A (activates)
- SLC2A2: 
   inputs: HNF4A (activates)
- NEUROG3: 
   inputs: HES1 (inhibits)
- PDX1: 
   inputs: HHEX (regulates)
- PDX1: 
   inputs: MNX1 (regulates)
- NKX6-1: 
   inputs: NKX2-2 (regulates)